KAT6B (MYST histone acetyltransferase (monocytic leukemia) 4)
Signalling relations curated in SPIKE. Organism: Homo sapiens.

- Member of: ING6-MYST4 (complex)
- Interacts with: ATN1 (IP) [PMID 16713569]; RUNX1 (IP) [PMID 16713569]; RUNX2 (IP) [PMID 16713569]